Abciximab Action Pathway (old) (SMP0000265, PW000291)

Organism: Homo sapiens
Category: Metabolite Pathway / Drug Action

Summary:
Abciximab (also known as c7E3 Fab) is integrin (integrin alpha-IIb and integrin beta-3) receptor antagonist. Binding of abciximab to integrin receptor will block any large molecule to attach on the receptor, which will lead to block any associated signal transduction pathways.

Regulation:
Inhibition (-): Integrin (ITGB3, ITGA2B) [Cell Membrane]; Abciximab inhibition of Integrin; Abciximab [Extracellular Space]

Linked pathways:
Abciximab inhibition of Integrin

Proteins:
Integrin alpha-IIb (ITGA2B, P08514); Abciximab; Integrin beta-3 (ITGB3, P05106)

References:
PMID 17054247, PMID 18520712, PMID 2439501, PMID 2345548, PMID 2322558